Relations of Homo sapiens MOCS3 in HumanCyc, through Pathway Commons
Pathway Commons derived these pairs by rule from the database's reactions. Any PMIDs belong to those reactions, and may not test the pair.

MOCS3 changes the state of MOCS2 [PMID 22453920]; URM1 [PMID 22453920].